Type: chemical
Organism: Homo sapiens

Targets:
- [this chemical] down-regulates MTOR by chemical inhibition. PMID 20689758

Regulator: everolimus
Identifier: CHEBI:68478